A human signalling or metabolic network element (an asterisk marks a variant)

## Definition
Glc-6P -- GPI >> MPI >> PMM1/2 >> GMPP >> DPM1/2/3 -> Man-P-Dol

## Steps
1) Glc-6P (alpha-D-Glucose 6-phosphate) is converted or moved to Man-P-Dol (Dolichyl phosphate D-mannose) by GPI, then MPI, then PMM1/2 (PMM1, PMM2), then GMPP (GMPPB, GMPPA), then DPM1/2/3 (DPM1+DPM2+DPM3).

## Metabolites
* alpha-D-Glucose 6-phosphate (C00668)
* Dolichyl phosphate D-mannose (C03862)

## Genes
* GPI; glucose-6-phosphate isomerase (GeneID 2821)
* MPI; mannose phosphate isomerase (GeneID 4351)
* PMM1; phosphomannomutase 1 (GeneID 5372)
* PMM2; phosphomannomutase 2 (GeneID 5373)
* GMPPB; GDP-mannose pyrophosphorylase B (GeneID 29925)
* GMPPA; GDP-mannose pyrophosphorylase A (GeneID 29926)
* DPM1; dolichyl-phosphate mannosyltransferase subunit 1, catalytic (GeneID 8813)
* DPM2; dolichyl-phosphate mannosyltransferase subunit 2, regulatory (GeneID 8818)
* DPM3; dolichyl-phosphate mannosyltransferase subunit 3 (GeneID 54344)

The network described above: N-Glycan precursor biosynthesis, Glc-6P to Man-P-Dol
KEGG network element N00667, Homo sapiens
Type: Reference

## Network maps
* N-Glycan biosynthesis (nt06015)

## Pathways
* N-Glycan biosynthesis (hsa00510)
* Amino sugar and nucleotide sugar metabolism (hsa00520)
